Organism: Coxiella burnetii (strain Dugway 5J108-111)

Sub-pathway: phosphatidylethanolamine from CDP-diacylglycerol
Step 2 of 2: Phosphatidylserine decarboxylase proenzyme, gene psd (CBUD_0055), UniProt A9KEZ8, EC 4.1.1.65
  a 1,2-diacyl-sn-glycero-3-phospho-L-serine + H(+) = a 1,2-diacyl-sn-glycero-3-phosphoethanolamine + CO2 [RHEA:20828]
  Cofactors: pyruvate
  Location: Cell membrane; Peripheral membrane protein
  Evidence for the pathway: by sequence model

Pathway: phosphatidylethanolamine biosynthesis (phospholipid metabolism) in Coxiella burnetii (strain Dugway 5J108-111).
